Curated chemical-gene interactions, Comparative Toxicogenomics Database
Organism: organism not stated

The compound results in decreased activity of protein:
- CYP3A4 (PMID 21112467)
- HTR2A (PMID 11488371)

The compound binds to protein:
- HTR2A, SLC6A4 (PMID 21823597)

Interactions in context:
- the compound binds to and results in decreased activity of HTR2A protein (PMID 15730347)

Compound: nefazodone (MeSH C051752)
